Organism: Escherichia coli K-12 MG1655
EC: 4.1.1.65
Location: Cell membrane; Peripheral membrane protein
General function: Involved in phosphatidylserine decarboxylase activity
Specific function: Phosphatidyl-L-serine = phosphatidylethanolamine + CO(2)

Reactions:
an L-1-phosphatidylserine + Hydrogen ion => Carbon dioxide + an L-1-phosphatidylethanolamine
PS(16:0/18:0) + Hydrogen ion => PE(14:0/20:0) + Carbon dioxide

Pathways:
phospholipid biosynthesis CL(15:0cyclo/15:0cyclo/15:0cyclo/18:1(9Z)) (PW001064); phospholipid biosynthesis CL(15:0cyclo/15:0cyclo/15:0cyclo/19:0cycv8c) (PW001065); phospholipid biosynthesis CL(15:0cyclo/15:0cyclo/18:1(9Z)/15:0cyclo) (PW001082); phospholipid biosynthesis (CL(10:0(3-OH)/17:0cycw7c/14:0/14:0)) (PW001907); phospholipid biosynthesis (CL(10:0/17:0cycw7c/14:0/14:0)) (PW001912); phospholipid biosynthesis (CL(12:0(3-OH)/12:0(3-OH)/12:0/12:0)) (PW001915); phospholipid biosynthesis (CL(12:0(3-OH)/12:0/12:0/12:0)) (PW001917); phospholipid biosynthesis (CL(12:0(3-OH)/17:0cycw7c/12:0/12:0)) (PW001923); phospholipid biosynthesis (CL(12:0/12:0(3-OH)/12:0/12:0)) (PW001929); phospholipid biosynthesis (CL(12:0/17:0cycw7c/12:0/12:0)) (PW001932); phospholipid biosynthesis (CL(14:0(3-OH)/14:0(3-OH)/14:0/14:0)) (PW001936); phospholipid biosynthesis (CL(14:0(3-OH)/14:0/14:0/14:0)) (PW001937); phospholipid biosynthesis (CL(14:0(3-OH)/16:0/16:0/16:0)) (PW001938); phospholipid biosynthesis (CL(14:0(3-OH)/16:1(9Z)/14:0/14:0)) (PW001940); phospholipid biosynthesis (CL(14:0(3-OH)/17:0cycw7c/14:0/14:0)) (PW001942); phospholipid biosynthesis (CL(14:0/14:0(3-OH)/14:0/14:0)) (PW001944); phospholipid biosynthesis (CL(14:0/15:0cyclo/17:0cycw7c/14:0) (PW001030); phospholipid biosynthesis (CL(15:0/14:0(3-OH)/14:0/14:0)) (PW001947); phospholipid biosynthesis (CL(15:0cyclo/15:0cyclo/15:0cyclo/15:0cyclo)) (PW002015); phospholipid biosynthesis (CL(15:0cyclo/15:0cyclo/18:1(9Z)/16:0)) (PW001713); phospholipid biosynthesis (CL(15:0cyclo/15:0cyclo/19:0cycv8c/19:0cycv8c)) (PW001789); phospholipid biosynthesis (CL(15:0cyclo/16:0/19:0cycv8c/15:0cyclo)) (PW001114); phospholipid biosynthesis (CL(16:0/12:0/12:0/12:0)) 2 (PW001952); phospholipid biosynthesis (CL(16:1(9Z)/10:0/14:0/14:0)) (PW001954); phospholipid biosynthesis (CL(16:1(9Z)/12:0/12:0/12:0)) (PW001955); phospholipid biosynthesis (CL(16:1(9Z)/14:0(3-OH)/14:0/14:0)) (PW001957); phospholipid biosynthesis (CL(16:1(9Z)/17:0cycw7c/14:0/17:0cycw7c)) (PW001959); phospholipid biosynthesis (CL(16:1(9Z)/18:1(9Z)/16:1(9Z)/14:0)) (PW001759); phospholipid biosynthesis (CL(16:1(9Z)/19:0/14:0/14:0)) (PW001960); phospholipid biosynthesis (CL(16:1(9Z)/19:0/16:0/16:0)) (PW001961); phospholipid biosynthesis (CL(16:1(9Z)/19:0/16:1(9Z)/19:0)) (PW001962); phospholipid biosynthesis (CL(17:0/16:1(9Z)/14:0/14:0)) (PW001963); phospholipid biosynthesis (CL(17:0/16:1(9Z)/16:0/16:0)) (PW001964); phospholipid biosynthesis (CL(17:0cycw7c/10:0(3-OH)/10:0/10:0)) (PW001965); phospholipid biosynthesis (CL(17:0cycw7c/10:0(3-OH)/14:0/14:0)) (PW001966); phospholipid biosynthesis (CL(17:0cycw7c/10:0/14:0/14:0)) (PW001968); phospholipid biosynthesis (CL(17:0cycw7c/12:0(3-OH)/12:0/12:0)) (PW001969); phospholipid biosynthesis (CL(17:0cycw7c/12:0(3-OH)/17:0cycw7c/12:0(3-OH))) (PW001970); phospholipid biosynthesis (CL(17:0cycw7c/12:0/12:0/12:0)) (PW001972); phospholipid biosynthesis (CL(17:0cycw7c/16:1(9Z)/16:1(9Z)/14:0)) (PW001694); phospholipid biosynthesis (CL(17:0cycw7c/17:0cycw7c/17:0cycw7c/14:0)) (PW001708); phospholipid biosynthesis (CL(17:0cycw7c/17:0cycw7c/17:0cycw7c/17:0cycw7c)) (PW001709); phospholipid biosynthesis (CL(17:0cycw7c/18:1(9Z)/14:0/14:0)) (PW001710); phospholipid biosynthesis (CL(17:0cycw7c/18:1(9Z)/14:0/18:1(9Z))) (PW001712); phospholipid biosynthesis (CL(17:0cycw7c/18:1(9Z)/18:1(9Z)/14:0)) (PW001473); phospholipid biosynthesis (CL(17:0cycw7c/19:0cycv8c/14:0/14:0)) (PW001475); phospholipid biosynthesis (CL(17:0cycw7c/19:0cycv8c/14:0/17:0cycw7c)) (PW001476); phospholipid biosynthesis (CL(17:0cycw7c/19:0cycv8c/17:0cycw7c/14:0)) (PW001483); phospholipid biosynthesis (CL(17:0cycw7c/19:0cycv8c/19:0cycv8c/14:0)) (PW001485); phospholipid biosynthesis (CL(18:0/10:0/10:0/10:0)) (PW001974); phospholipid biosynthesis (CL(18:0/12:0/12:0/12:0)) (PW001975); phospholipid biosynthesis (CL(18:1(11Z)/10:0/10:0/10:0)) (PW001976); phospholipid biosynthesis (CL(18:1(11Z)/12:0/12:0/12:0)) (PW001977); phospholipid biosynthesis (CL(18:1(11Z)/17:0/14:0/14:0)) (PW001978); phospholipid biosynthesis (CL(18:1(11Z)/19:0/14:0/14:0)) (PW001979); phospholipid biosynthesis (CL(18:1(11Z)/19:0/18:1(11Z)/19:0)) (PW001980); phospholipid biosynthesis (CL(18:1(11Z)/19:0/19:0/19:0)) (PW001981); phospholipid biosynthesis (CL(18:1(9Z)/14:0/14:0/14:0)) (PW001493); phospholipid biosynthesis (CL(18:1(9Z)/14:0/14:0/17:0cycw7c)) (PW001492); phospholipid biosynthesis (CL(18:1(9Z)/14:0/14:0/18:1(9Z))) (PW001494); phospholipid biosynthesis (CL(18:1(9Z)/14:0/14:0/19:0cycv8c)) (PW001495); phospholipid biosynthesis (CL(18:1(9Z)/14:0/17:0cycw7c/14:0)) (PW001498); phospholipid biosynthesis (CL(18:1(9Z)/14:0/17:0cycw7c/17:0cycw7c)) (PW001499); phospholipid biosynthesis (CL(18:1(9Z)/14:0/18:1(9Z)/14:0)) (PW001500); phospholipid biosynthesis (CL(18:1(9Z)/14:0/19:0cycv8c/14:0)) (PW001502); phospholipid biosynthesis (CL(18:1(9Z)/14:0/19:0cycv8c/19:0cycv8c) 2) (PW001781); phospholipid biosynthesis (CL(18:1(9Z)/14:0/19:0cycv8c/19:0cycv8c)) (PW001506); phospholipid biosynthesis (CL(18:1(9Z)/15:0cyclo/14:0/18:1(9Z))) (PW001514); phospholipid biosynthesis (CL(18:1(9Z)/15:0cyclo/17:0cycw7c/18:1(9Z))) (PW001529); phospholipid biosynthesis (CL(18:1(9Z)/15:0cyclo/18:1(9Z)/17:0cycw7c)) (PW001534); phospholipid biosynthesis (CL(18:1(9Z)/16:0/14:0/14:0)) (PW001580); phospholipid biosynthesis (CL(18:1(9Z)/16:0/14:0/16:0)) (PW001581); phospholipid biosynthesis (CL(18:1(9Z)/16:0/14:0/18:1(9Z))) (PW001582); phospholipid biosynthesis (CL(18:1(9Z)/16:0/16:0/14:0)) (PW002011); phospholipid biosynthesis (CL(18:1(9Z)/16:0/16:0/17:0cycw7c)) (PW002012); phospholipid biosynthesis (CL(18:1(9Z)/16:0/16:0/19:0cycv8c) 2) (PW001783); phospholipid biosynthesis (CL(18:1(9Z)/16:0/16:0/19:0cycv8c)) (PW001583); phospholipid biosynthesis (CL(18:1(9Z)/16:0/16:1(9Z)/18:1(9Z))) (PW002013); phospholipid biosynthesis (CL(18:1(9Z)/16:0/17:0cycw7c/16:0)) (PW001584); phospholipid biosynthesis (CL(18:1(9Z)/16:0/18:1(9Z)/14:0)) (PW001587); phospholipid biosynthesis (CL(18:1(9Z)/16:0/18:1(9Z)/16:1(9Z))) (PW001594); phospholipid biosynthesis (CL(18:1(9Z)/16:0/18:1(9Z)/18:1(9Z))) (PW001596); phospholipid biosynthesis (CL(18:1(9Z)/16:0/18:1(9Z)/19:0cycv8c)) (PW001597); phospholipid biosynthesis (CL(18:1(9Z)/16:0/19:0cycv8c/16:0)) (PW001598); phospholipid biosynthesis (CL(18:1(9Z)/16:0/19:0cycv8c/18:1(9Z))) (PW001599); phospholipid biosynthesis (CL(18:1(9Z)/16:0/19:0cycv8c/19:0cycv8c)) (PW001600); phospholipid biosynthesis (CL(18:1(9Z)/16:1(9Z)/14:0/14:0)) (PW001601); phospholipid biosynthesis (CL(18:1(9Z)/16:1(9Z)/14:0/16:1(9Z))) (PW001607); phospholipid biosynthesis (CL(18:1(9Z)/16:1(9Z)/14:0/18:1(9Z))) (PW001608); phospholipid biosynthesis (CL(18:1(9Z)/16:1(9Z)/16:1(9Z)/14:0)) (PW001609); phospholipid biosynthesis (CL(18:1(9Z)/16:1(9Z)/16:1(9Z)/17:0cycw7c)) (PW001610); phospholipid biosynthesis (CL(18:1(9Z)/16:1(9Z)/16:1(9Z)/19:0cycv8c)) (PW001612); phospholipid biosynthesis (CL(18:1(9Z)/16:1(9Z)/17:0cycw7c/18:1(9Z))) (PW001619); phospholipid biosynthesis (CL(18:1(9Z)/16:1(9Z)/18:1(9Z)/14:0)) (PW001620); phospholipid biosynthesis (CL(18:1(9Z)/16:1(9Z)/18:1(9Z)/17:0cycw7c)) (PW002014); phospholipid biosynthesis (CL(18:1(9Z)/16:1(9Z)/18:1(9Z)/18:1(9Z))) (PW001622); phospholipid biosynthesis (CL(18:1(9Z)/16:1(9Z)/18:1(9Z)/19:0cycv8c)) (PW001623); phospholipid biosynthesis (CL(18:1(9Z)/16:1(9Z)/19:0cycv8c/16:1(9Z))) (PW001629); phospholipid biosynthesis (CL(18:1(9Z)/16:1(9Z)/19:0cycv8c/18:1(9Z)) 2) (PW001784); phospholipid biosynthesis (CL(18:1(9Z)/16:1(9Z)/19:0cycv8c/18:1(9Z))) (PW001630); phospholipid biosynthesis (CL(18:1(9Z)/16:1(9Z)/19:0cycv8c/19:0cycv8c)) (PW001632); phospholipid biosynthesis (CL(18:1(9Z)/17:0cycw7c/14:0/18:1(9Z))) (PW001635); phospholipid biosynthesis (CL(18:1(9Z)/17:0cycw7c/18:1(9Z)/14:0)) (PW001646); phospholipid biosynthesis (CL(18:1(9Z)/18:1(9Z)/14:0/14:0)) (PW001649); phospholipid biosynthesis (CL(18:1(9Z)/18:1(9Z)/14:0/16:0)) (PW001665); phospholipid biosynthesis (CL(18:1(9Z)/18:1(9Z)/14:0/16:1(9Z))) (PW001666); phospholipid biosynthesis (CL(18:1(9Z)/18:1(9Z)/14:0/17:0cycw7c)) (PW001667); phospholipid biosynthesis (CL(18:1(9Z)/18:1(9Z)/14:0/18:1(9Z))) (PW001668); phospholipid biosynthesis (CL(18:1(9Z)/18:1(9Z)/14:0/19:0cycv8c)) (PW001669); phospholipid biosynthesis (CL(18:1(9Z)/18:1(9Z)/17:0cycw7c/14:0)) (PW001670); phospholipid biosynthesis (CL(18:1(9Z)/18:1(9Z)/17:0cycw7c/15:0cyclo)) (PW001671); phospholipid biosynthesis (CL(18:1(9Z)/18:1(9Z)/17:0cycw7c/16:0)) (PW001672); phospholipid biosynthesis (CL(18:1(9Z)/18:1(9Z)/17:0cycw7c/16:1(9Z))) (PW001673); phospholipid biosynthesis (CL(18:1(9Z)/18:1(9Z)/17:0cycw7c/17:0cycw7c)) (PW001679); phospholipid biosynthesis (CL(18:1(9Z)/18:1(9Z)/17:0cycw7c/19:0cycv8c)) (PW001685); phospholipid biosynthesis (CL(18:1(9Z)/18:1(9Z)/18:1(9Z)/14:0)) (PW001686); phospholipid biosynthesis (CL(18:1(9Z)/18:1(9Z)/18:1(9Z)/19:0cycv8c)) (PW001026); phospholipid biosynthesis (CL(18:1(9Z)/18:1(9Z)/18:1(9Z)/19:0cycv8c)) 1440195714 (PW001034); phospholipid biosynthesis (CL(18:1(9Z)/18:1(9Z)/18:1(9Z)/19:0cycv8c)) 2 (PW001186); phospholipid biosynthesis (CL(18:1(9Z)/18:1(9Z)/19:0cycv8c/14:0)) (PW001688); phospholipid biosynthesis (CL(18:1(9Z)/18:1(9Z)/19:0cycv8c/15:0cyclo)) (PW001185); phospholipid biosynthesis (CL(18:1(9Z)/18:1(9Z)/19:0cycv8c/16:0)) (PW001194); phospholipid biosynthesis (CL(18:1(9Z)/18:1(9Z)/19:0cycv8c/16:0)) 1442332377 (PW001956); phospholipid biosynthesis (CL(18:1(9Z)/18:1(9Z)/19:0cycv8c/16:1(9Z)) (PW001212); phospholipid biosynthesis (CL(18:1(9Z)/18:1(9Z)/19:0cycv8c/17:0cycw7c)) (PW001210); phospholipid biosynthesis (CL(18:1(9Z)/19:0cycv8c/14:0/14:0)) (PW001211); phospholipid biosynthesis (CL(18:1(9Z)/19:0cycv8c/14:0/18:1(9Z))) (PW001233); phospholipid biosynthesis (CL(18:1(9Z)/19:0cycv8c/14:0/19:0cycv8c)) (PW001234); phospholipid biosynthesis (CL(18:1(9Z)/19:0cycv8c/17:0cycw7c/17:0cycw7c)) (PW001240); phospholipid biosynthesis (CL(18:1(9Z)/19:0cycv8c/17:0cycw7c/18:1(9Z))) (PW001241); phospholipid biosynthesis (CL(18:1(9Z)/19:0cycv8c/18:1(9Z)/14:0)) (PW001244); phospholipid biosynthesis (CL(18:1(9Z)/19:0cycv8c/18:1(9Z)/17:0cycw7c)) (PW001248); phospholipid biosynthesis (CL(18:1(9Z)/19:0cycv8c/19:0cycv8c/14:0)) (PW001249); phospholipid biosynthesis (CL(18:1/18:1/18:1/18:1)) (PW001027); phospholipid biosynthesis (CL(19:0/16:1(9Z)/16:0/16:0)) (PW001984); phospholipid biosynthesis (CL(19:0/18:1(11Z)/14:0/14:0)) (PW001986); phospholipid biosynthesis (CL(19:0cycv8c/10:0(3-OH)/10:0/10:0)) (PW001989); phospholipid biosynthesis (CL(19:0cycv8c/12:0(3-OH)/12:0/12:0)) (PW001992); phospholipid biosynthesis (CL(19:0cycv8c/14:0/14:0/17:0cycw7c)) (PW001251); phospholipid biosynthesis (CL(19:0cycv8c/14:0/14:0/19:0cycv8c)) (PW001253); phospholipid biosynthesis (CL(19:0cycv8c/14:0/17:0cycw7c/14:0)) (PW001262); phospholipid biosynthesis (CL(19:0cycv8c/14:0/19:0cycv8c/14:0)) (PW001275); phospholipid biosynthesis (CL(19:0cycv8c/15:0cyclo/14:0/15:0cyclo)) (PW001276); phospholipid biosynthesis (CL(19:0cycv8c/15:0cyclo/14:0/19:0cycv8c)) (PW001291); phospholipid biosynthesis (CL(19:0cycv8c/15:0cyclo/15:0cyclo/14:0)) (PW001292); phospholipid biosynthesis (CL(19:0cycv8c/15:0cyclo/15:0cyclo/17:0cycw7c)) (PW001298); phospholipid biosynthesis (CL(19:0cycv8c/15:0cyclo/16:0/19:0cycv8c)) (PW001299); phospholipid biosynthesis (CL(19:0cycv8c/15:0cyclo/16:1(9Z)/19:0cycv8c)) (PW001300); phospholipid biosynthesis (CL(19:0cycv8c/15:0cyclo/17:0cycw7c/17:0cycw7c)) (PW001302); phospholipid biosynthesis (CL(19:0cycv8c/15:0cyclo/18:1(9Z)/19:0cycv8c)) (PW001304); phospholipid biosynthesis (CL(19:0cycv8c/15:0cyclo/19:0cycv8c/14:0)) (PW001309); phospholipid biosynthesis (CL(19:0cycv8c/15:0cyclo/19:0cycv8c/15:0cyclo)) (PW001310); phospholipid biosynthesis (CL(19:0cycv8c/15:0cyclo/19:0cycv8c/16:0)) (PW001316); phospholipid biosynthesis (CL(19:0cycv8c/15:0cyclo/19:0cycv8c/18:1(9Z))) (PW001318); phospholipid biosynthesis (CL(19:0cycv8c/16:0/14:0/14:0)) (PW001320); phospholipid biosynthesis (CL(19:0cycv8c/16:0/14:0/16:0)) (PW001321); phospholipid biosynthesis (CL(19:0cycv8c/16:0/14:0/19:0cycv8c)) (PW001322); phospholipid biosynthesis (CL(19:0cycv8c/16:0/16:0/14:0)) (PW001323); phospholipid biosynthesis (CL(19:0cycv8c/16:0/16:0/17:0cycw7c)) (PW001324); phospholipid biosynthesis (CL(19:0cycv8c/16:0/16:1(9Z)/19:0cycv8c)) (PW001326); phospholipid biosynthesis (CL(19:0cycv8c/16:0/17:0cycw7c/16:0)) (PW001331); phospholipid biosynthesis (CL(19:0cycv8c/16:0/17:0cycw7c/19:0cycv8c)) (PW001333); phospholipid biosynthesis (CL(19:0cycv8c/16:0/18:1(9Z)/19:0cycv8c)) (PW001334); phospholipid biosynthesis (CL(19:0cycv8c/16:0/19:0cycv8c/14:0)) (PW001340); phospholipid biosynthesis (CL(19:0cycv8c/16:0/19:0cycv8c/16:1(9Z))) (PW001341); phospholipid biosynthesis (CL(19:0cycv8c/16:0/19:0cycv8c/17:0cycw7c)) (PW001372); phospholipid biosynthesis (CL(19:0cycv8c/16:0/19:0cycv8c/18:1(9Z))) (PW001373); phospholipid biosynthesis (CL(19:0cycv8c/16:1(9Z)/14:0/14:0)) (PW001374); phospholipid biosynthesis (CL(19:0cycv8c/16:1(9Z)/14:0/16:1(9Z))) (PW001375); phospholipid biosynthesis (CL(19:0cycv8c/16:1(9Z)/14:0/19:0cycv8c)) (PW001376); phospholipid biosynthesis (CL(19:0cycv8c/16:1(9Z)/16:1(9Z)/14:0)) (PW001377); phospholipid biosynthesis (CL(19:0cycv8c/16:1(9Z)/16:1(9Z)/17:0cycw7c)) (PW001383); phospholipid biosynthesis (CL(19:0cycv8c/16:1(9Z)/17:0cycw7c/16:1(9Z))) (PW001384); phospholipid biosynthesis (CL(19:0cycv8c/16:1(9Z)/17:0cycw7c/19:0cycv8c)) (PW001386); phospholipid biosynthesis (CL(19:0cycv8c/16:1(9Z)/18:1(9Z)/19:0cycv8c)) (PW001387); phospholipid biosynthesis (CL(19:0cycv8c/16:1(9Z)/19:0cycv8c/14:0)) (PW001388); phospholipid biosynthesis (CL(19:0cycv8c/16:1(9Z)/19:0cycv8c/16:1(9Z))) (PW001394); phospholipid biosynthesis (CL(19:0cycv8c/16:1(9Z)/19:0cycv8c/17:0cycw7c)) (PW001395); phospholipid biosynthesis (CL(19:0cycv8c/16:1(9Z)/19:0cycv8c/18:1(9Z))) (PW001396); phospholipid biosynthesis (CL(19:0cycv8c/17:0cycw7c/14:0/14:0)) (PW001397); phospholipid biosynthesis (CL(19:0cycv8c/17:0cycw7c/14:0/17:0cycw7c)) (PW001403); phospholipid biosynthesis (CL(19:0cycv8c/17:0cycw7c/17:0cycw7c/14:0)) (PW001405); phospholipid biosynthesis (CL(19:0cycv8c/17:0cycw7c/19:0cycv8c/14:0)) (PW001407); phospholipid biosynthesis (CL(19:0cycv8c/17:0cycw7c/19:0cycv8c/17:0cycw7c)) (PW001408); phospholipid biosynthesis (CL(19:0cycv8c/18:1(9Z)/14:0/14:0)) (PW001414); phospholipid biosynthesis (CL(19:0cycv8c/18:1(9Z)/14:0/18:1(9Z))) (PW001415); phospholipid biosynthesis (CL(19:0cycv8c/18:1(9Z)/14:0/19:0cycv8c)) (PW001420); phospholipid biosynthesis (CL(19:0cycv8c/18:1(9Z)/17:0cycw7c/17:0cycw7c)) (PW001422); phospholipid biosynthesis (CL(19:0cycv8c/18:1(9Z)/17:0cycw7c/18:1(9Z))) (PW001423); phospholipid biosynthesis (CL(19:0cycv8c/18:1(9Z)/18:1(9Z)/14:0)) (PW001424); phospholipid biosynthesis (CL(19:0cycv8c/18:1(9Z)/18:1(9Z)/17:0cycw7c)) (PW001426); phospholipid biosynthesis (CL(19:0cycv8c/18:1(9Z)/19:0cycv8c/14:0)) (PW001428); phospholipid biosynthesis (CL(19:0cycv8c/19:0cycv8c/14:0/16:0)) (PW001434); phospholipid biosynthesis (CL(19:0cycv8c/19:0cycv8c/14:0/17:0cycw7c)) (PW001436); phospholipid biosynthesis (CL(19:0cycv8c/19:0cycv8c/14:0/19:0cycv8c)) (PW001443); phospholipid biosynthesis (CL(19:0cycv8c/19:0cycv8c/17:0cycw7c/14:0)) (PW001444); phospholipid biosynthesis (CL(19:0cycv8c/19:0cycv8c/17:0cycw7c/17:0cycw7c)) (PW001447); phospholipid biosynthesis (CL(19:0cycv8c/19:0cycv8c/19:0cycv8c/14:0)) (PW001448); phospholipid biosynthesis (CL(19:0cycw8c/10:0/10:0/10:0)) (PW001994); phospholipid biosynthesis (CL(19:iso/10:0(3-OH)/10:0/10:0)) (PW001996); phospholipid biosynthesis (CL(19:iso/12:0(3-OH)/12:0/12:0)) (PW001999); phospholipid biosynthesis (CL(19:iso/14:0(3-OH)/14:0/14:0)) (PW002002); phospholipid biosynthesis (CL(19:iso/14:0/14:0/14:0)) (PW002005); phospholipid biosynthesis (CL(19:iso/17:0cycw7c/19:0/19:0)) (PW002007); phospholipid biosynthesis (PE(16:0/10:0(3-OH))) (PW001741); phospholipid biosynthesis (PE(16:0/12:0(3-OH))) (PW001744); phospholipid biosynthesis (PE(16:0/18:0)) (PW001748); phospholipid biosynthesis (PE(16:0/19:iso)) (PW001751); phospholipid biosynthesis (PE(16:1(9Z)/10:0(3-OH))) (PW001753); phospholipid biosynthesis (PE(16:1(9Z)/12:0(3-OH))) (PW001755); phospholipid biosynthesis (PE(16:1(9Z)/18:0)) (PW001758); phospholipid biosynthesis (PE(16:1(9Z)/19:iso)) (PW001760); phospholipid biosynthesis (PE(18:0/14:0)) (PW001765); phospholipid biosynthesis (PE(18:0/16:0)) (PW001767); phospholipid biosynthesis (PE(18:0/16:1(9Z))) (PW001770); phospholipid biosynthesis (PE(18:0/18:0)) (PW001772); phospholipid biosynthesis (PE(18:0/18:1(9Z))) (PW001774); phospholipid biosynthesis (PE(18:1(9Z)/10:0(3-OH))) (PW001779); phospholipid biosynthesis (PE(18:1(9Z)/12:0(3-OH))) (PW001780); phospholipid biosynthesis (PE(19:iso/10:0)) (PW001786); phospholipid biosynthesis (PE(19:iso/12:0)) (PW001787); phospholipid biosynthesis CDP-DG(10:0/10:0) I (PW001743); phospholipid biosynthesis CDP-DG(10:0/10:0) II (PW001815); phospholipid biosynthesis CDP-DG(10:0/10:0) III (PW001816); phospholipid biosynthesis CDP-DG(10:0/10:0) IV (PW001817); phospholipid biosynthesis CDP-DG(10:0/12:0) (PW001746); phospholipid biosynthesis CDP-DG(10:0/12:0) II (PW001818); phospholipid biosynthesis CDP-DG(10:0/12:0) III (PW001819); phospholipid biosynthesis CDP-DG(10:0/12:0) IV (PW001820); phospholipid biosynthesis CDP-DG(10:0/14:0) (PW001747); phospholipid biosynthesis CDP-DG(10:0/14:0) II (PW001821); phospholipid biosynthesis CDP-DG(10:0/14:0) III (PW001822); phospholipid biosynthesis CDP-DG(10:0/14:0) IV (PW001823); phospholipid biosynthesis CDP-DG(10:0/15:0) (PW001749); phospholipid biosynthesis CDP-DG(10:0/15:0) II (PW001826); phospholipid biosynthesis CDP-DG(10:0/15:0) III (PW001825); phospholipid biosynthesis CDP-DG(10:0/16:0) (PW001750); phospholipid biosynthesis CDP-DG(10:0/16:0) II (PW001827); phospholipid biosynthesis CDP-DG(10:0/16:1(9Z)) (PW001752); phospholipid biosynthesis CDP-DG(10:0/16:1(9Z)) II (PW001828); phospholipid biosynthesis CDP-DG(10:0/18:0) (PW001754); phospholipid biosynthesis CDP-DG(10:0/18:0) III (PW001833); phospholipid biosynthesis CDP-DG(10:0/18:1(9Z)) (PW001756); phospholipid biosynthesis CDP-DG(10:0/19:1(9Z)) (PW001763); phospholipid biosynthesis CDP-DG(10:0/19:1(9Z)) II (PW001829); phospholipid biosynthesis CDP-DG(10:0/19:1(9Z)) III (PW001830); phospholipid biosynthesis CDP-DG(10:0/19:1(9Z)) IV (PW001831); phospholipid biosynthesis CDP-DG(10:0/19:1(9Z)) V (PW001832); phospholipid biosynthesis CDP-DG(12:0/10:0) (PW001764); phospholipid biosynthesis CDP-DG(12:0/10:0) II (PW001834); phospholipid biosynthesis CDP-DG(12:0/10:0) III (PW001835); phospholipid biosynthesis CDP-DG(12:0/10:0) IV (PW001844); phospholipid biosynthesis CDP-DG(12:0/14:0) (PW001768); phospholipid biosynthesis CDP-DG(12:0/14:0) II (PW001836); phospholipid biosynthesis CDP-DG(12:0/14:0) III (PW001837); phospholipid biosynthesis CDP-DG(12:0/14:0) IV (PW001840); phospholipid biosynthesis CDP-DG(12:0/15:0) (PW001769); phospholipid biosynthesis CDP-DG(12:0/15:0) II (PW001838); phospholipid biosynthesis CDP-DG(12:0/15:0) III (PW001839); phospholipid biosynthesis CDP-DG(12:0/16:0) (PW001771); phospholipid biosynthesis CDP-DG(12:0/16:0) II (PW001841); phospholipid biosynthesis CDP-DG(12:0/16:1(9Z)) (PW001773); phospholipid biosynthesis CDP-DG(12:0/16:1(9Z)) II (PW001842); phospholipid biosynthesis CDP-DG(12:0/18:0) (PW001775); phospholipid biosynthesis CDP-DG(12:0/18:1(9Z)) (PW001777); phospholipid biosynthesis CDP-DG(12:0/18:1(9Z)) II (PW001843); phospholipid biosynthesis CDP-DG(12:0/19:1(9Z)) (PW001778); phospholipid biosynthesis CDP-DG(12:0/19:1(9Z)) II (PW001848); phospholipid biosynthesis CDP-DG(12:0/19:1(9Z)) III (PW001847); phospholipid biosynthesis CDP-DG(12:0/19:1(9Z)) IV (PW001846); phospholipid biosynthesis CDP-DG(12:0/19:1(9Z)) V (PW001845); phospholipid biosynthesis CDP-DG(14:0/10:0) (PW001793); phospholipid biosynthesis CDP-DG(14:0/10:0) II (PW001852); phospholipid biosynthesis CDP-DG(14:0/10:0) III (PW001851); phospholipid biosynthesis CDP-DG(14:0/10:0) IV (PW001850); phospholipid biosynthesis CDP-DG(14:0/12:0) (PW001794); phospholipid biosynthesis CDP-DG(14:0/12:0) II (PW001855); phospholipid biosynthesis CDP-DG(14:0/12:0) III (PW001854); phospholipid biosynthesis CDP-DG(14:0/12:0) IV (PW001853); phospholipid biosynthesis CDP-DG(14:0/15:0) (PW001795)

Protein: Phosphatidylserine decarboxylase proenzyme (psd, b4160, UniProt P0A8K1); also called Phosphatidylserine decarboxylase alpha chain, Phosphatidylserine decarboxylase beta chain (part 1 of 3)